L-arginine biosynthesis in Shewanella halifaxensis (strain HAW-EB4)

Class: Amino-acid biosynthesis

Regulator: Arginine repressor, gene argR (Shal_0902), UniProt B0TUH7
  Location: Cytoplasm
  Function: Regulates arginine biosynthesis genes.

Sub-pathway: L-arginine from L-ornithine and carbamoyl phosphate
Step 2 of 3: Argininosuccinate synthase, gene argG (Shal_4090), UniProt B0TL85, EC 6.3.4.5
  L-citrulline + L-aspartate + ATP = 2-(N(omega)-L-arginino)succinate + AMP + diphosphate + H(+) [RHEA:10932]
  Location: Cytoplasm
  Evidence for the pathway: by sequence model
Step 3 of 3: Argininosuccinate lyase, gene argH (Shal_4089), UniProt B0TL84, EC 4.3.2.1
  2-(N(omega)-L-arginino)succinate = fumarate + L-arginine [RHEA:24020]
  Location: Cytoplasm
  Evidence for the pathway: by sequence model

Sub-pathway: N(2)-acetyl-L-ornithine from L-glutamate
Step 2 of 4: Acetylglutamate kinase, gene argB (Shal_4092), UniProt B0TL87, EC 2.7.2.8
  N-acetyl-L-glutamate + ATP = N-acetyl-L-glutamyl 5-phosphate + ADP [RHEA:14629]
  Location: Cytoplasm
  Evidence for the pathway: by sequence model
Step 3 of 4: N-acetyl-gamma-glutamyl-phosphate reductase, gene argC (Shal_4093), UniProt B0TL88, EC 1.2.1.38
  N-acetyl-L-glutamate 5-semialdehyde + phosphate + NADP(+) = N-acetyl-L-glutamyl 5-phosphate + NADPH + H(+) [RHEA:21588]
  Location: Cytoplasm
  Function: Catalyzes the NADPH-dependent reduction of N-acetyl-5-glutamyl phosphate to yield N-acetyl-L-glutamate 5-semialdehyde.
  Evidence for the pathway: by sequence model
